(Z)-11-octadecenoic acylglycerol 3-phosphate (cpd31906) in ModelSEED biochemistry

formula C21H39O7P, charge -2, mass 434.509; SMILES CCCCCC/C=C\CCCCCCCCCC(=O)OC[C@@H](O)COP(=O)([O-])[O-]; InChIKey LWSYATLSXCUNTB-WHXUGTBJSA-L

Synonyms: (Z)-octadec-11-enoylglycerol 3-phosphate; 1-cis-vaccenoyl-sn-glycerol-3-phosphate; cis-11-octadecenoic acylglycerol 3-phosphate; cis-octadec-11-enoic acylglycerol 3-phosphate

MetaCyc CPD-18348

Formed in:
- Glycerol-3-phosphate + Cis-vaccenoyl-ACPs <=> ACP + (Z)-11-octadecenoic acylglycerol 3-phosphate (rxn43324)
Consumed in:
- Palmitoleoyl-ACPs + (Z)-11-octadecenoic acylglycerol 3-phosphate <=> ACP + 1-(11Z-octadecenoyl)-2-(9Z-hexadecenoyl)-sn-glycerol-3-phosphate (rxn41685)
- 16:1-delta9-CoA + (Z)-11-octadecenoic acylglycerol 3-phosphate <=> CoA + 1-(11Z-octadecenoyl)-2-(9Z-hexadecenoyl)-sn-glycerol-3-phosphate (rxn42525)
- Cis-vaccenoyl-ACPs + (Z)-11-octadecenoic acylglycerol 3-phosphate <=> ACP + 1,2-(11Z-octadecenoyl)-sn-glycerol-3-phosphate (rxn44960)
- (Z)-11-octadecenoic acylglycerol 3-phosphate + (Z)-11-octadecenoic acyl-CoA <=> CoA + 1,2-(11Z-octadecenoyl)-sn-glycerol-3-phosphate (rxn47373)